Isopentenyl diphosphate biosynthesis via DXP pathway in Saccharophagus degradans (strain 2-40 / ATCC 43961 / DSM 17024)

Class: Isoprenoid biosynthesis

Sub-pathway: isopentenyl diphosphate from 1-deoxy-D-xylulose 5-phosphate
Step 1 of 6: 1-deoxy-D-xylulose 5-phosphate reductoisomerase, gene dxr (Sde_2591), UniProt Q21HH8, EC 1.1.1.267
  1-deoxy-D-xylulose 5-phosphate + NADPH + H(+) => 2-C-methyl-D-erythritol 4-phosphate + NADP(+) [RHEA:13717]
  Cofactors: Mg(2+), Mn(2+)
  Function: Catalyzes the NADPH-dependent rearrangement and reduction of 1-deoxy-D-xylulose-5-phosphate (DXP) to 2-C-methyl-D-erythritol 4-phosphate (MEP).
  Evidence for the pathway: by sequence model
Step 3 of 6: 4-diphosphocytidyl-2-C-methyl-D-erythritol kinase, gene ispE (Sde_3255), UniProt Q21FL9, EC 2.7.1.148
  4-CDP-2-C-methyl-D-erythritol + ATP = 4-CDP-2-C-methyl-D-erythritol 2-phosphate + ADP + H(+) [RHEA:18437]
  Evidence for the pathway: by sequence model
Step 4 of 6: 2-C-methyl-D-erythritol 2,4-cyclodiphosphate synthase, gene ispF (Sde_1248), UniProt Q21LB9, EC 4.6.1.12
  4-CDP-2-C-methyl-D-erythritol 2-phosphate = 2-C-methyl-D-erythritol 2,4-cyclic diphosphate + CMP [RHEA:23864]
  Cofactors: a divalent metal cation
  Evidence for the pathway: by sequence model
Step 5 of 6: 4-hydroxy-3-methylbut-2-en-1-yl diphosphate synthase (flavodoxin), gene ispG (Sde_1434), UniProt Q21KT3, EC 1.17.7.3
  (2E)-4-hydroxy-3-methylbut-2-enyl diphosphate + oxidized [flavodoxin] + H2O + 2 H(+) = 2-C-methyl-D-erythritol 2,4-cyclic diphosphate + reduced [flavodoxin] [RHEA:43604]
  Cofactors: [4Fe-4S] cluster
  Function: Converts 2C-methyl-D-erythritol 2,4-cyclodiphosphate (ME-2,4cPP) into 1-hydroxy-2-methyl-2-(E)-butenyl 4-diphosphate.
  Evidence for the pathway: by sequence model
Step 6 of 6: 4-hydroxy-3-methylbut-2-enyl diphosphate reductase, gene ispH (Sde_2563), UniProt Q21HK6, EC 1.17.7.4
  isopentenyl diphosphate + 2 oxidized [2Fe-2S]-[ferredoxin] + H2O = (2E)-4-hydroxy-3-methylbut-2-enyl diphosphate + 2 reduced [2Fe-2S]-[ferredoxin] + 2 H(+) [RHEA:24488]
  dimethylallyl diphosphate + 2 oxidized [2Fe-2S]-[ferredoxin] + H2O = (2E)-4-hydroxy-3-methylbut-2-enyl diphosphate + 2 reduced [2Fe-2S]-[ferredoxin] + 2 H(+) [RHEA:24825]
  Cofactors: [4Fe-4S] cluster
  Evidence for the pathway: by sequence model
